Saccharomyces cerevisiae S288C: enzymatic reactions outside pathways, EC 1.14

Source: YeastCyc

Reactions:
- a dihydroceramide + oxygen + 2 ferrocytochrome b5 + 2 H+ => a (C18)-phytoceramide + H2O + 2 ferricytochrome b5 (EC 1.14.18.5; RXN-14250)
   enzyme: dihydroceramide C4-hydroxylase, encoded by SUR2 (YDR297W); evidence: experimental, PMID 9556590, 10563305
- an organic molecule + a reduced [NADPH-hemoprotein reductase] + oxygen => an alcohol + an oxidized [NADPH-hemoprotein reductase] + H2O (EC 1.14.14.1; UNSPECIFIC-MONOOXYGENASE-RXN)
   enzyme: putative cytochrome P450, encoded by DIT2 (YDR402C)
- 2 nitric oxide + 2 oxygen + NAD(P)H => 2 nitrate + NAD(P)+ + H+ (EC 1.14.12.17; R621-RXN)
   enzyme: Yeast HemogloBin-like protein, encoded by YHB1 (YGR234W)
- (S)-nicotine + NADPH + oxygen => trans-(S)-nicotine N1'-oxide + NADP+ + H2O (EC 1.14.13.8; RXN66-81)
   enzyme: N,N-dimethylaniline monooxygenase, encoded by FMO1 (YHR176W)
- a phytoceramide + oxygen + 2 ferrocytochrome b5 + 2 H+ => a (2'R)-2'-hydroxy-phytoceramide + H2O + 2 ferricytochrome b5 (EC 1.14.18.6; RXN3O-4042)
   enzyme: ceramide very long chain fatty acid hydroxylase, encoded by SCS7 (YMR272C); evidence: experimental, PMID 9559540
- N-methyl-N-[(2S)-1-phenylpropan-2-yl]hydroxylamine + oxygen + NADPH + H+ => (Z)-methyl(oxido)(1-phenylpropan-2-ylidene)azanium + 2 H2O + NADP+ (EC 1.14.13.8; RXN-19394)
   enzyme: N,N-dimethylaniline monooxygenase, encoded by FMO1 (YHR176W)
- methamphetamine + oxygen + NADPH => N-methyl-N-[(2S)-1-phenylpropan-2-yl]hydroxylamine + H2O + NADP+ (EC 1.14.13.8; RXN-19393)
   enzyme: N,N-dimethylaniline monooxygenase, encoded by FMO1 (YHR176W)
- N-(1-phenylpropan-2-yl)hydroxylamine + oxygen + NADPH + H+ => (E)-N-(1-phenylpropan-2-ylidene)hydroxylamine + 2 H2O + NADP+ (EC 1.14.13.8; RXN-19392)
   enzyme: N,N-dimethylaniline monooxygenase, encoded by FMO1 (YHR176W)
- amphetamine + oxygen + NADPH => N-(1-phenylpropan-2-yl)hydroxylamine + H2O + NADP+ (EC 1.14.13.8; RXN-19391)
   enzyme: N,N-dimethylaniline monooxygenase, encoded by FMO1 (YHR176W)
- N,N-dimethylaniline + oxygen + NADPH + H+ => N,N-dimethylaniline-N-oxide + H2O + NADP+ (EC 1.14.13.8; 1.14.13.8-RXN)
   enzyme: N,N-dimethylaniline monooxygenase, encoded by FMO1 (YHR176W)
- a [histone H3] N6,N6,N6-trimethyl-L-lysine-36 + 2 2-oxoglutarate + 2 oxygen => a [histone H3] N6-methyl-L-lysine-36 + 2 formaldehyde + 2 succinate + 2 CO2 (EC 1.14.11.69; RXN-20643)
   enzyme: [histone-H3]-trimethyl-L-lysine-36 demethylase, encoded by RPH1 (YER169W)
- a [histone H3] N6,N6,N6-trimethyl-L-lysine-4 + 3 2-oxoglutarate + 3 oxygen => a [histone H3]-L-lysine-4 + 3 succinate + 3 formaldehyde + 3 CO2 (EC 1.14.11.67; RXN-20594)
   enzyme: [histone H3]-lysine-4 demethylase, encoded by JHD2 (YJR119C)
- a [histone H3] N6,N6-dimethyl-L-lysine-36 + 2 2-oxoglutarate + 2 oxygen => a [histone H3]-L-lysine-36 + 2 succinate + 2 formaldehyde + 2 CO2 (EC 1.14.11.27; RXN-13186)
   enzyme: [histone-H3]-dimethyl-L-lysine-36 demethylase, encoded by GIS1 (YDR096W)
   enzyme: [histone H3]-lysine-36 demethylase, encoded by JHD1 (YER051W)
- ferroheme b + 3 oxygen + 3 reduced [NADPH-hemoprotein reductase] + 2 H+ => (Z,Z)-biliverdin-IX α + Fe2+ + carbon monoxide + 3 oxidized [NADPH-hemoprotein reductase] + 3 H2O (EC 1.14.14.18; HEME-OXYGENASE-DECYCLIZING-RXN)
   enzyme: heme oxygenases, encoded by HMX1 (YLR205C)
